# Mutation-inactivated ATP2B3 to angiotensin-aldosterone signaling pathway
KEGG network element N00305, Homo sapiens
Type: Variant

[Definition]
ATP2B3* -> Ca2+ -> CALM -> CAMK -> CREB => CYP11B2 -> Aldosterone

[Steps]
(1) ATP2B3* leads to Ca2+ (Calcium cation).
(2) Ca2+ activates CALM (CALM1, CALM2, CALM3).
(3) CALM activates CAMK (CAMK1, CAMK1D, CAMK1G, CAMK2A, CAMK2B, CAMK2D, CAMK2G, CAMK4).
(4) CAMK activates CREB (CREB3, CREB1, ATF2, ATF6B, CREB3L4, ATF4, CREB3L2, CREB3L3, CREB3L1, CREB5).
(5) CREB induces expression of CYP11B2.
(6) CYP11B2 leads to Aldosterone.

[Variants]
* 492v1 (ATP2B3*)  ATP2B3 mutation

[Metabolites]
* Calcium cation (C00076)
* Aldosterone (C01780)

[Genes]
* ATP2B3; ATPase plasma membrane Ca2+ transporting 3 (GeneID 492)
* CALM1; calmodulin 1 (GeneID 801)
* CALM2; calmodulin 2 (GeneID 805)
* CALM3; calmodulin 3 (GeneID 808)
* CAMK1; calcium/calmodulin dependent protein kinase I (GeneID 8536)
* CAMK1D; calcium/calmodulin dependent protein kinase ID (GeneID 57118)
* CAMK1G; calcium/calmodulin dependent protein kinase IG (GeneID 57172)
* CAMK2A; calcium/calmodulin dependent protein kinase II alpha (GeneID 815)
* CAMK2B; calcium/calmodulin dependent protein kinase II beta (GeneID 816)
* CAMK2D; calcium/calmodulin dependent protein kinase II delta (GeneID 817)
* CAMK2G; calcium/calmodulin dependent protein kinase II gamma (GeneID 818)
* CAMK4; calcium/calmodulin dependent protein kinase IV (GeneID 814)
* CREB3; cAMP responsive element binding protein 3 (GeneID 10488)
* CREB1; cAMP responsive element binding protein 1 (GeneID 1385)
* ATF2; activating transcription factor 2 (GeneID 1386)
* ATF6B; activating transcription factor 6 beta (GeneID 1388)
* CREB3L4; cAMP responsive element binding protein 3 like 4 (GeneID 148327)
* ATF4; activating transcription factor 4 (GeneID 468)
* CREB3L2; cAMP responsive element binding protein 3 like 2 (GeneID 64764)
* CREB3L3; cAMP responsive element binding protein 3 like 3 (GeneID 84699)
* CREB3L1; cAMP responsive element binding protein 3 like 1 (GeneID 90993)
* CREB5; cAMP responsive element binding protein 5 (GeneID 9586)
* CYP11B2; cytochrome P450 family 11 subfamily B member 2 (GeneID 1585)

[Network maps]
* Renin-angiotensin-aldosterone signaling (nt06316)

[Diseases]
* Primary aldosteronism (H01603)

[References]
* Beuschlein F et al. Somatic mutations in ATP1A1 and ATP2B3 lead to aldosterone-producing adenomas and secondary hypertension. Nat Genet 45:440-4, 444e1-2 (2013) PMID:23416519
* Fernandes-Rosa FL et al. Somatic and inherited mutations in primary aldosteronism. J Mol Endocrinol 59:R47-R63 (2017) PMID:28400483
